LSM7 (SGD:S000005091)
GO-CAM causal activity model. Organism: Saccharomyces cerevisiae S288C.

Annotated activities:
- LSM7 acts in mRNA splicing, via spliceosome [PMID 10428970]
- LSM7 acts in maturation of SSU-rRNA [PMID 19806183]
- LSM7 acts in nuclear-transcribed mRNA catabolic process [PMID 10747033]
Other statements:
- LSM7 (contributes to RNA binding) [PMID 10369684]
- LSM7 (located in cytoplasm) [PMID 22842922]
- LSM7 (located in nucleolus) [PMID 15075370]
- LSM7 (located in nucleus) [PMID 22842922]
- LSM7 (part of Lsm1-7-Pat1 complex) [PMID 24139796]
- LSM7 (part of U4/U6 x U5 tri-snRNP complex) [PMID 10449419]
- LSM7 (part of U6 snRNP) [PMID 11720284]
- LSM7 (part of sno(s)RNA-containing ribonucleoprotein complex) [PMID 15075370]